arabidopsis anthocyanin A9 (cpd35889) in ModelSEED biochemistry

formula C55H55O29, charge -1, mass 1182.038; SMILES COc1cc(C=CC(=O)O[C@H]2[C@H](O[C@H]3[C@H](Oc4cc5c(O[C@@H]6O[C@H](COC(=O)CC(=O)[O-])[C@@H](O)[C@H](O)[C@H]6O)cc([O-])cc5[o+]c4-c4ccc(O)c(O)c4)O[C@H](COC(=O)C=Cc4ccc(O)cc4)[C@@H](O)[C@@H]3O)OC[C@@H](O)[C@@H]2O)cc(OC)c1O; InChIKey MAKMINQMKSULBY-GWCBQTKKSA-M

Synonyms: cyanidin 3-O-[2"-O-(2"'-O-(sinapoyl) xylosyl) 6"-O-(p-coumaroyl) glucoside] 5-O-[6""-O-(malonyl) glucoside

MetaCyc CPD-16539

Formed in:
- 1-O-Sinapoyl-beta-D-glucose + arabidopsis anthocyanin A5 <=> D-Glucose + arabidopsis anthocyanin A9 (rxn43743)
Consumed in:
- 1-O-Sinapoyl-beta-D-glucose + arabidopsis anthocyanin A9 => H+ + Sinapate + cyanidin 3-O-[2-O-(2-O-(sinapoyl)-bata-D-xylopyranosyl) 6-O-(4-O-(beta-D-glucopyranosyl)-p-coumaroyl-bata-D-glucopyranoside] 5-O-[6-O-(malonyl) bata-D-glucopyranoside] (rxn46332)